Organism: Homo sapiens
Source: CORUM
Cell line: lymphoblasts
Purification: anti tag coimmunoprecipitation; cross-linking study; molecular sieving; comigration in non denaturing gel electrophoresis
Reference: PMID 10945980

Subunits (2):
- LIG4 (DNA ligase 4): DNA ligase 4; 2 copies
- XRCC4 (X-ray repair cross complementing 4): DNA repair protein XRCC4; 2 copies

Complex: LIG4-XRCC4 complex
XRCC4 serves as a molecular bridge to target DNA ligase IV to a DNA double-strand break (PMID: 9259561). Cross-linking experiments suggest that an XRCC4·XRCC4 dimer interface forms the core of the tetramer, and that the DNL IV polypeptides are in contact with XRCC4 but not with one another. (PMID: 10945980) Purification of this complex has been also described in PMID: 9242410, 9259561, 11702069, and 12589063.
Synonyms: DNA ligase IV-XRCC4 complex; LX complex
Functions: DNA binding; nucleus; double-strand break repair
